Equation: 1,2-dihydroxy-5-(methylsulfanyl)pent-1-en-3-one + O2 = 4-methylsulfanyl-2-oxobutanoate + formate + 2 H(+)
Left side:
- 1,2-dihydroxy-5-(methylsulfanyl)pent-1-en-3-one [1,2-dihydroxy-5-(methylthio)pent-1-en-3-one]: CHEBI:49252; formula C6H10O3S, charge 0; SMILES CSCCC(=O)/C(O)=C/O
- O2 [dioxygen]: CHEBI:15379; formula O2, charge 0; SMILES O=O
Right side:
- 4-methylsulfanyl-2-oxobutanoate [4-methylthio-2-oxobutanoate]: CHEBI:16723; formula C5H7O3S, charge -1; SMILES CSCCC(=O)C(=O)[O-]
- formate: CHEBI:15740; formula CHO2, charge -1; SMILES O=C[O-]
- 2 x H(+) [hydron]: CHEBI:15378; formula H, charge 1; SMILES [H+]
Reaction SMILES (left to right): CSCCC(=O)/C(O)=C/O.O=O>>CSCCC(=O)C(=O)[O-].[H]C(=O)[O-].[H+].[H+]
Status: approved, chemically balanced.

Enzymes curated in Swiss-Prot (158 proteins, 144 organisms):
- Homo sapiens (Human): ADI1 (Q9BV57; experimental; PMID:15938715)
- Klebsiella oxytoca: mtnD (Q9ZFE7; experimental; PMID:8407993)
- Mus musculus (Mouse): Adi1 (Q99JT9; experimental; PMID:26858196)
- Oryza sativa subsp. indica (Rice): ARD2 (A2XCT8; by sequence model); ARD1 (A2Z7C4; experimental; PMID:16297065)
- Saccharomyces cerevisiae (strain ATCC 204508 / S288c) (Baker's yeast): ADI1 (Q03677; experimental; PMID:15938715)
- Acidiphilium cryptum (strain JF-5): mtnD (A5FUG5; by sequence model)
- Ajellomyces capsulatus (strain G186AR / H82 / ATCC MYA-2454 / RMSCC 2432) (Darling's disease fungus) (Histoplasma capsulatum): ADI1 (C0NZU2; by sequence model)
- Alcanivorax borkumensis (strain ATCC 700651 / DSM 11573 / NCIMB 13689 / SK2): mtnD (Q0VPK4; by sequence model)
- Aquifex aeolicus (strain VF5): mtnD (O67785; by sequence model)
- Arabidopsis thaliana (Mouse-ear cress): ARD1 (O48707; by sequence model); ARD2 (Q8GXE2; by sequence model); ARD4 (Q8H185; by sequence model); ARD3 (Q8W108; by sequence model)
- Aspergillus fumigatus (strain ATCC MYA-4609 / CBS 101355 / FGSC A1100 / Af293) (Neosartorya fumigata): adi1 (Q4WDE1; by sequence model)
- Aspergillus nidulans (strain FGSC A4 / ATCC 38163 / CBS 112.46 / NRRL 194 / M139) (Emericella nidulans): adi1 (Q5AQA3; by sequence model)
- Bacillus anthracis: mtnD (Q81MI9; by sequence model)
- Bacillus cereus (strain ATCC 10987 / NRS 248): mtnD (Q731Q9; by sequence model)
- Bacillus cereus (strain ATCC 14579 / DSM 31 / CCUG 7414 / JCM 2152 / NBRC 15305 / NCIMB 9373 / NCTC 2599 / NRRL B-3711): mtnD (Q819E5; by sequence model)
- Bacillus cereus (strain ZK / E33L): mtnD (Q635P0; by sequence model)
- Bacillus cytotoxicus (strain DSM 22905 / CIP 110041 / 391-98 / NVH 391-98): mtnD (A7GS63; by sequence model)
- Bacillus licheniformis (strain ATCC 14580 / DSM 13 / JCM 2505 / CCUG 7422 / NBRC 12200 / NCIMB 9375 / NCTC 10341 / NRRL NRS-1264 / Gibson 46): mtnD (Q65KJ6; by sequence model)
- Bacillus mycoides (strain KBAB4) (Bacillus weihenstephanensis): mtnD (A9VFE2; by sequence model)
- Bacillus pumilus (strain SAFR-032): mtnD (A8FCH1; by sequence model)
- Bacillus subtilis (strain 168): mtnD (O31669)
- Bacillus thuringiensis (strain Al Hakam): mtnD (A0RI45; by sequence model)
- Bacillus thuringiensis subsp. konkukian (strain 97-27): mtnD (Q6HEC6; by sequence model)
- Bacillus velezensis (strain DSM 23117 / BGSC 10A6 / LMG 26770 / FZB42) (Bacillus amyloliquefaciens subsp. plantarum): mtnD (A7Z3X7; by sequence model)
- Bos taurus (Bovine): ADI1 (Q3ZBL1; by sequence model)
- Bradyrhizobium sp. (strain BTAi1 / ATCC BAA-1182): mtnD (A5EES7; by sequence model)
- Branchiostoma floridae (Florida lancelet) (Amphioxus): BRAFLDRAFT_119977 (C3ZAH2; by sequence model)
- Caenorhabditis briggsae: CBG00142 (A8WMD5; by sequence model); CBG13458 (A8XHQ1; by sequence model)
- Candida albicans (strain SC5314 / ATCC MYA-2876) (Yeast): ADI1 (Q59WJ5; by sequence model)
- Candida albicans (strain WO-1) (Yeast): ADI1 (C4YCU0; by sequence model)
- Ciona intestinalis (Transparent sea squirt) (Ascidia intestinalis): (F6W3G8; by sequence model)
- Citrobacter koseri (strain ATCC BAA-895 / CDC 4225-83 / SGSC4696): mtnD (A8ANI2; by sequence model)
- Coprinopsis cinerea (strain Okayama-7 / 130 / ATCC MYA-4618 / FGSC 9003) (Inky cap fungus) (Hormographiella aspergillata): ADI1-1 (A8N4R7; by sequence model); ADI1-2 (A8N4R8; by sequence model)
- Cronobacter sakazakii (Enterobacter sakazakii): mtnD (Q3ZV00; by sequence model)
- Cronobacter sakazakii (strain ATCC BAA-894) (Enterobacter sakazakii): mtnD (A7MK12; by sequence model)
- Cryptococcus deneoformans (strain JEC21 / ATCC MYA-565) (Cryptococcus neoformans var. neoformans serotype D): ADI1 (Q5KD76; by sequence model)
- Danio rerio (Zebrafish) (Brachydanio rerio): adi1 (Q6PBX5; by sequence model)
- Delftia acidovorans (strain DSM 14801 / SPH-1): mtnD (A9BVZ7; by sequence model)
- Dictyostelium discoideum (Social amoeba): adi1 (Q54ER6; by sequence model)
- Drosophila melanogaster (Fruit fly): Adi1 (Q6AWN0; by sequence model)
- Drosophila pseudoobscura pseudoobscura (Fruit fly): GA16655 (Q2LZI9; by sequence model)
- Enterobacter sp. (strain 638): mtnD (A4W7Z2; by sequence model)
- Erwinia tasmaniensis (strain DSM 17950 / CFBP 7177 / CIP 109463 / NCPPB 4357 / Et1/99): mtnD (B2VIR1; by sequence model)
- Exiguobacterium artemiae (strain DSM 17290 / CCUG 55495 / CIP 109462 / JCM 13490 / 255-15) (Exiguobacterium sibiricum): mtnD (B1YIX9; by sequence model)
- Frankia alni (strain DSM 45986 / CECT 9034 / ACN14a): mtnD (Q0RQV5; by sequence model)
- Fusarium vanettenii (strain ATCC MYA-4622 / CBS 123669 / FGSC 9596 / NRRL 45880 / 77-13-4) (Fusarium solani subsp. pisi): ADI1 (C7Z9Z4; by sequence model)
- Gallus gallus (Chicken): ADI1 (Q5ZL43; by sequence model)
- Geobacillus kaustophilus (strain HTA426): mtnD (Q5L1D9; by sequence model)
- Geobacillus thermodenitrificans (strain NG80-2): mtnD (A4ILL8; by sequence model)
- Gluconacetobacter diazotrophicus (strain ATCC 49037 / DSM 5601 / CCUG 37298 / CIP 103539 / LMG 7603 / PAl5): mtnD (A9H8G4; by sequence model)
- Gluconobacter oxydans (strain 621H) (Gluconobacter suboxydans): mtnD (Q5FRJ2; by sequence model)
- Granulibacter bethesdensis (strain ATCC BAA-1260 / CGDNIH1): mtnD (Q0BPT8; by sequence model)
- Hahella chejuensis (strain KCTC 2396): mtnD (Q2SKZ1; by sequence model)
- Heterostelium pallidum (strain ATCC 26659 / Pp 5 / PN500) (Cellular slime mold) (Polysphondylium pallidum): ADI1 (D3BH90; by sequence model)
- Hydrogenobaculum sp. (strain Y04AAS1): mtnD (B4U606; by sequence model)
- Ixodes scapularis (Black-legged tick) (Deer tick): IscW_ISCW007295 (B7PRF6; by sequence model)
- Klebsiella pneumoniae subsp. pneumoniae (strain ATCC 700721 / MGH 78578): mtnD (A6T672; by sequence model)
- Leishmania braziliensis: LBRM_20_5150 (E9AIE8; by sequence model)
- Leishmania infantum: LINJ_20_0980 (A4HYT9; by sequence model)
- Leishmania major: LMJF_20_0970 (Q4QCU9; by sequence model)
- Leptospira biflexa serovar Patoc (strain Patoc 1 / ATCC 23582 / Paris): mtnD (B0SP94; by sequence model)
- Leptospira biflexa serovar Patoc (strain Patoc 1 / Ames): mtnD (B0SFU6; by sequence model)
- Leptospira borgpetersenii serovar Hardjo-bovis (strain JB197): mtnD (Q04NC2; by sequence model)
- Leptospira borgpetersenii serovar Hardjo-bovis (strain L550): mtnD (Q04WK1; by sequence model)
- Leptospira interrogans serogroup Icterohaemorrhagiae serovar Lai (strain 56601): mtnD (Q8EXC0; by sequence model)
- Leptospira interrogans serogroup Icterohaemorrhagiae serovar copenhageni (strain Fiocruz L1-130): mtnD (Q75FG2; by sequence model)
- Macaca mulatta (Rhesus macaque): ADI1 (F6QS54; by sequence model)
- Marinobacter nauticus (strain ATCC 700491 / DSM 11845 / VT8) (Marinobacter aquaeolei): mtnD (A1TZ35; by sequence model)
- Metarhizium robertsii (strain ARSEF 23 / ATCC MYA-3075) (Metarhizium anisopliae (strain ARSEF 23)): ADI1 (E9EUE8; by sequence model)
- Methylococcus capsulatus (strain ATCC 33009 / NCIMB 11132 / Bath): mtnD (Q60AP8; by sequence model)
- Microcystis aeruginosa: mtnD (A8YMJ4; by sequence model)
- Microcystis aeruginosa (strain NIES-843 / IAM M-2473): mtnD (B0JUK9; by sequence model)
- Monodelphis domestica (Gray short-tailed opossum): ADI1 (F7FKV1; by sequence model)
- Monosiga brevicollis (Choanoflagellate): 12562 (A9VCM7; by sequence model)
- Neurospora crassa (strain ATCC 24698 / 74-OR23-1A / CBS 708.71 / DSM 1257 / FGSC 987): adi1 (Q7RXR1; by sequence model)
- Nocardia farcinica (strain IFM 10152): mtnD2 (Q5YQZ5; by sequence model); mtnD1 (Q5YZV0; by sequence model)
- Nostoc sp. (strain PCC 7120 / SAG 25.82 / UTEX 2576): mtnD (Q8YTJ3; by sequence model)
- Oryza sativa subsp. japonica (Rice): ARD1 (A1L4T4; by sequence model); ARD2 (Q10RE5; by sequence model); ARD4 (Q7XEJ5; by sequence model); ARD3 (Q7XNS7; by sequence model)
- Parastagonospora nodorum (strain SN15 / ATCC MYA-4574 / FGSC 10173) (Glume blotch fungus) (Phaeosphaeria nodorum): ADI1 (Q0UG91; by sequence model)
- Parasynechococcus marenigrum (strain WH8102): mtnD (Q7U8G6; by sequence model)
- Parvibaculum lavamentivorans (strain DS-1 / DSM 13023 / NCIMB 13966): mtnD (A7HU87; by sequence model)
- Pectobacterium atrosepticum (strain SCRI 1043 / ATCC BAA-672) (Erwinia carotovora subsp. atroseptica): mtnD2 (Q6D1G3; by sequence model); mtnD1 (Q6D2V8; by sequence model)
- Pediculus humanus subsp. corporis (Body louse): Phum_PHUM616140 (E0W481; by sequence model)
- Physcomitrium patens (Spreading-leaved earth moss) (Physcomitrella patens): PHYPADRAFT_164159 (A9SCJ6; by sequence model); PHYPADRAFT_128349 (A9SDW6; by sequence model); PHYPADRAFT_134384 (A9SS00; by sequence model)
- Picosynechococcus sp. (strain ATCC 27264 / PCC 7002 / PR-6) (Agmenellum quadruplicatum): mtnD (B1XPT2; by sequence model)
- Prochlorococcus marinus (strain MIT 9303): mtnD (A2CBN5; by sequence model)
- Prochlorococcus marinus (strain MIT 9313): mtnD (Q7V8X5; by sequence model)
- Pseudomonas aeruginosa (strain ATCC 15692 / DSM 22644 / CIP 104116 / JCM 14847 / LMG 12228 / 1C / PRS 101 / PAO1): mtnD (Q9I341; by sequence model)
- Pseudomonas aeruginosa (strain UCBPP-PA14): mtnD (Q02KH4; by sequence model)
- Pseudomonas fluorescens (strain ATCC BAA-477 / NRRL B-23932 / Pf-5): mtnD (Q4K8J5; by sequence model)
- Pseudomonas fluorescens (strain Pf0-1): mtnD (Q3KFI8; by sequence model)
- Pseudomonas paraeruginosa (strain DSM 24068 / PA7) (Pseudomonas aeruginosa (strain PA7)): mtnD (A6V7A7; by sequence model)
- Pseudomonas savastanoi pv. phaseolicola (strain 1448A / Race 6) (Pseudomonas syringae pv. phaseolicola (strain 1448A / Race 6)): mtnD (Q48KM7; by sequence model)
- Pseudomonas syringae pv. syringae (strain B728a): mtnD (Q4ZVB9; by sequence model)
- Pseudomonas syringae pv. tomato (strain ATCC BAA-871 / DC3000): mtnD (Q884P2; by sequence model)
- Puccinia graminis f. sp. tritici (strain CRL 75-36-700-3 / race SCCL) (Black stem rust fungus): ADI1 (E3KY53; by sequence model)
- Rattus norvegicus (Rat): Adi1 (Q562C9; by sequence model)
- Rhodopseudomonas palustris (strain ATCC BAA-98 / CGA009): mtnD (Q6N7A6; by sequence model)
- Rhodopseudomonas palustris (strain TIE-1): mtnD (B3QG72; by sequence model)
- Saccharopolyspora erythraea (strain ATCC 11635 / DSM 40517 / JCM 4748 / NBRC 13426 / NCIMB 8594 / NRRL 2338): mtnD (A4FFQ4; by sequence model)
- Schizosaccharomyces pombe (strain 972 / ATCC 24843) (Fission yeast): adi1 (O94286; by sequence model)
- Sclerotinia sclerotiorum (strain ATCC 18683 / 1980 / Ss-1) (White mold) (Whetzelinia sclerotiorum): adi1 (A7E4S9; by sequence model)
- Serratia proteamaculans (strain 568): mtnD (A8GAB0; by sequence model)
- Sodalis glossinidius (strain morsitans): mtnD (Q2NWC7; by sequence model)
- Sorangium cellulosum (strain So ce56) (Polyangium cellulosum (strain So ce56)): mtnD (A9FCY0; by sequence model)
- Sorghum bicolor (Sorghum) (Sorghum vulgare): Sb01g021500 (C5X1F5; by sequence model)
- Stenotrophomonas maltophilia (strain K279a): mtnD (B2FPP3; by sequence model)
- Stenotrophomonas maltophilia (strain R551-3): mtnD (B4STR1; by sequence model)
- Streptomyces avermitilis (strain ATCC 31267 / DSM 46492 / JCM 5070 / NBRC 14893 / NCIMB 12804 / NRRL 8165 / MA-4680): mtnD (Q828K8; by sequence model)
- Stutzerimonas stutzeri (strain A1501) (Pseudomonas stutzeri): mtnD (A4VM82; by sequence model)
- Sulfurihydrogenibium sp. (strain YO3AOP1): mtnD (B2VAA3; by sequence model)
- Synechococcus elongatus (strain ATCC 33912 / PCC 7942 / FACHB-805) (Anacystis nidulans R2): mtnD (Q31QM9; by sequence model)
- Synechococcus sp. (strain ATCC 27144 / PCC 6301 / SAUG 1402/1) (Anacystis nidulans): mtnD (Q5N3L4; by sequence model)
- Synechococcus sp. (strain CC9311): mtnD (Q0ICL5; by sequence model)
- Synechococcus sp. (strain CC9605): mtnD (Q3AI20; by sequence model)
- Synechococcus sp. (strain CC9902): mtnD (Q3AZ58; by sequence model)
- Synechococcus sp. (strain RCC307): mtnD (A5GR53; by sequence model)
- Synechococcus sp. (strain WH7803): mtnD (A5GJ71; by sequence model)
- Trichodesmium erythraeum (strain IMS101): mtnD (Q111G3; by sequence model)
- Trichormus variabilis (strain ATCC 29413 / PCC 7937) (Anabaena variabilis): mtnD (Q3M546; by sequence model)
- Tuber melanosporum (strain Mel28) (Perigord black truffle): ADI1 (D5GE59; by sequence model)
- Vitis vinifera (Grape): VIT_05s0020g04070 (D7T737; by sequence model); VIT_05s0020g04080 (F6HDT7; by sequence model)
- Xanthomonas campestris pv. campestris (strain 8004): mtnD (Q4UU50; by sequence model)
- Xanthomonas campestris pv. campestris (strain ATCC 33913 / DSM 3586 / NCPPB 528 / LMG 568 / P 25): mtnD (Q8P9N4; by sequence model)
- Xanthomonas campestris pv. campestris (strain B100): mtnD (B0RSM4; by sequence model)
- Xanthomonas citri pv. citri (strain 306): mtnD (Q8PLG1; by sequence model)
- Xanthomonas euvesicatoria pv. vesicatoria (strain 85-10) (Xanthomonas campestris pv. vesicatoria): mtnD (Q3BUE7; by sequence model)
- Xanthomonas oryzae pv. oryzae (strain KACC10331 / KXO85): mtnD (Q5H0X9; by sequence model)
- Xanthomonas oryzae pv. oryzae (strain MAFF 311018): mtnD (Q2P3W5; by sequence model)
- Xanthomonas oryzae pv. oryzae (strain PXO99A): mtnD1 (B2SM83; by sequence model)
- Xenopus laevis (African clawed frog): adi1 (Q3B8C8; by sequence model)
- Xenopus tropicalis (Western clawed frog) (Silurana tropicalis): adi1 (Q6DIY2; by sequence model)
- Xylella fastidiosa (strain 9a5c): mtnD (Q9PBD4; by sequence model)
- Xylella fastidiosa (strain M12): mtnD (B0U3A5; by sequence model)
- Xylella fastidiosa (strain M23): mtnD (B2I5X3; by sequence model)
- Xylella fastidiosa (strain Temecula1 / ATCC 700964): mtnD (Q87C37; by sequence model)
- Yarrowia lipolytica (strain CLIB 122 / E 150) (Yeast) (Candida lipolytica): ADI1 (Q6CH03; by sequence model)
- Yersinia enterocolitica serotype O:8 / biotype 1B (strain NCTC 13174 / 8081): mtnD (A1JP10; by sequence model)
- Yersinia pestis (strain Pestoides F): mtnD (A4TPN0; by sequence model)
- Yersinia pestis bv. Antiqua (strain Angola): mtnD (A9R2Z6; by sequence model)
- Yersinia pseudotuberculosis serotype I (strain IP32953): mtnD (Q66E17; by sequence model)
- Yersinia pseudotuberculosis serotype IB (strain PB1/+): mtnD (B2K632; by sequence model)
- Yersinia pseudotuberculosis serotype O:1b (strain IP 31758): mtnD (A7FLL2; by sequence model)
- Yersinia pseudotuberculosis serotype O:3 (strain YPIII): mtnD (B1JIK4; by sequence model)

Literature: PMID:10481280, PMID:12022880, PMID:11371200, PMID:8407993, PMID:7852397, PMID:2402029

Enzyme classification: EC 1.13.11.54, acireductone dioxygenase (Fe(2+)-requiring)
Gene Ontology function: GO:0010309 acireductone dioxygenase [iron(II)-requiring] activity
Cross-references: Reactome R-HSA-1237119.3; MetaCyc R147-RXN; KEGG R07364
Rhea entry RHEA:24504.
